Type: complex
Organism: Homo sapiens

Curated causal relations that act on it:
1. ABCC4 (ATP-binding cassette sub-family C member 4) up-regulates the activity of [this complex] by binding.
  Evidence (PMID 23805129; Homo sapiens, blood platelet): The multidrug transporter MRP4, a multidrug resistance protein, is found on platelet dense granules and is proposed to transport adenine nucleotides into these granules (Jedlitschky et al., 2004). Uptake of serotonin from platelet cytosol into dense granules is mediated by vesicular monoamine transporter 2 (VMAT2).
2. SLC18A2 (Synaptic vesicular amine transporter) up-regulates the activity of [this complex] by binding.
  Evidence (PMID 23805129; Homo sapiens, blood platelet): The multidrug transporter MRP4, a multidrug resistance protein, is found on platelet dense granules and is proposed to transport adenine nucleotides into these granules (Jedlitschky et al., 2004). Uptake of serotonin from platelet cytosol into dense granules is mediated by vesicular monoamine transporter 2 (VMAT2).  VMAT2 also appears to mediate histamine transport into dense granules
3. BLOC1S1 (Biogenesis of lysosome-related organelles complex 1 subunit 1) is a component of [this complex].
  Evidence (PMID 22203680; Homo sapiens): We show that [this complex] is an elongated complex that contains one copy each of the eight subunits pallidin, Cappuccino, dysbindin, Snapin, Muted, BLOS1, BLOS2, and BLOS3. The complex appears as a linear chain of eight globular domains, ∼300 A long and ∼30 A in diameter.
4. BLOC1S2 (Biogenesis of lysosome-related organelles complex 1 subunit 2) is a component of [this complex].
  Evidence (PMID 22203680; Homo sapiens): We show that [this complex] is an elongated complex that contains one copy each of the eight subunits pallidin, Cappuccino, dysbindin, Snapin, Muted, BLOS1, BLOS2, and BLOS3. The complex appears as a linear chain of eight globular domains, ∼300 A long and ∼30 A in diameter.
5. BLOC1S3 (Biogenesis of lysosome-related organelles complex 1 subunit 3) is a component of [this complex].
  Evidence (PMID 22203680; Homo sapiens): We show that [this complex] is an elongated complex that contains one copy each of the eight subunits pallidin, Cappuccino, dysbindin, Snapin, Muted, BLOS1, BLOS2, and BLOS3. The complex appears as a linear chain of eight globular domains, ∼300 A long and ∼30 A in diameter.
6. BLOC1S4 (Biogenesis of lysosome-related organelles complex 1 subunit 4) is a component of [this complex].
  Evidence (PMID 22203680; Homo sapiens, MNT-1 cell): We show that [this complex] is an elongated complex that contains one copy each of the eight subunits pallidin, Cappuccino, dysbindin, Snapin, Muted, BLOS1, BLOS2, and BLOS3. The complex appears as a linear chain of eight globular domains, ∼300 A long and ∼30 A in diameter.
7. BLOC1S5 (Biogenesis of lysosome-related organelles complex 1 subunit 5) is a component of [this complex].
  Evidence (PMID 22203680; Homo sapiens): We show that [this complex] is an elongated complex that contains one copy each of the eight subunits pallidin, Cappuccino, dysbindin, Snapin, Muted, BLOS1, BLOS2, and BLOS3. The complex appears as a linear chain of eight globular domains, ∼300 A long and ∼30 A in diameter.
8. BLOC1S6 (Biogenesis of lysosome-related organelles complex 1 subunit 6) is a component of [this complex].
  Evidence (PMID 22203680; Homo sapiens, MNT-1 cell): We show that [this complex] is an elongated complex that contains one copy each of the eight subunits pallidin, Cappuccino, dysbindin, Snapin, Muted, BLOS1, BLOS2, and BLOS3. The complex appears as a linear chain of eight globular domains, ∼300 A long and ∼30 A in diameter.
9. DTNBP1 (Dysbindin) is a component of [this complex].
  Evidence (PMID 22203680; Homo sapiens): We show that [this complex] is an elongated complex that contains one copy each of the eight subunits pallidin, Cappuccino, dysbindin, Snapin, Muted, BLOS1, BLOS2, and BLOS3. The complex appears as a linear chain of eight globular domains, ∼300 A long and ∼30 A in diameter.
10. SNAPIN (SNARE-associated protein Snapin) is a component of [this complex].
  Evidence (PMID 22203680; Homo sapiens): We show that [this complex] is an elongated complex that contains one copy each of the eight subunits pallidin, Cappuccino, dysbindin, Snapin, Muted, BLOS1, BLOS2, and BLOS3. The complex appears as a linear chain of eight globular domains, ∼300 A long and ∼30 A in diameter.

Regulated entity: BLOC-1
Identifier: SIGNOR-C381
Members: SNAPIN, BLOC1S1, BLOC1S3, BLOC1S2, BLOC1S5, DTNBP1, BLOC1S4, BLOC1S6